Curated chemical-gene interactions, Comparative Toxicogenomics Database
Organism: Rodentia

Interactions in context:
- the compound inhibits the reaction [Morphine results in increased expression of BDNF mRNA] (PMID 15647486)
- the compound inhibits the reaction [Morphine results in increased phosphorylation of MAPK1 protein] (PMID 15647486)
- the compound inhibits the reaction [Morphine results in increased phosphorylation of MAPK3 protein] (PMID 15647486)

Compound: 1,10-phenanthroline (MeSH C025205)
